Pathway figure: Mechanism underlying the role of TLRs in tumor immunity
Paper: TLRs as a Promise Target Along With Immune Checkpoint Against Gastric Cancer. Lin Cui, et al. Front Cell Dev Biol. 2020;8:611444. PMC7813757, F1
Automatic matches of the figure's words to Homo sapiens gene names (unchecked): TLR7, TLR1, TLR4, TLR9, CD4, TLR5
Automatic matches of the figure's words to Mus musculus gene names (unchecked): Tlr7, Tlr1, Tlr4, Tlr9, Cd4, Tlr5

Caption: The mechanism underlying the role of TLRs in tumor immunity. TLRs are expressed on different immune cells and cancer cells. The roles of immune cells in tumor immunity. As a class of antigen-presenting cells (APCs), dendritic cells (DCs) recognize tumor antigen and present the antigen to CD8+ T cells through the MHC class I pathway and CD4+ T cells through the MHC class II pathway. After activated by DCs, CD8+ T cells differentiate into cytotoxic T lymphocytes (CTLs) and CD4+ T cells differentiate into Th1 and Th2 cells. CTLs are recruited to the tumor microenvironment (TME) and recognize tumor cells through T cell receptor (TCR) and MHC class I-bound antigen, then kill them. Th1 cells secreting proinflammatory cytokines such as IL-2, TNF-α, and IFN-γ to promote immunity. Immune checkpoints—CTLA-4 and PD-1, can suppress T cell response. NK cells inhibit cancer by directly kill tumor cells and secreting several inflammatory factors. M1 macrophages are pro-inflammatory and M2 Macrophages are anti-inflammatory. Regulatory CD4+ T cells (Tregs) are anti-inflammatory cells suppressing of CTLs, Th1 cells, macrophages, and NK cells. TLRs are expressed both on immune cells and gastric cancer cells. Different TLRs agonists act on different immune and cancer cells to affect tumor immunity—pro-tumor or anti-tumor. Th1 cells, T helper type 1 cells; Th2 cells, T helper type 2 cells; IL-2, interleukin-2; TNF-α, tumor necrosis factor-α; IFN-γ, interferon-γ; CTLA-4, The cytotoxic T-lymphocyte-associated antigen-4; PD-1, Programmed cell death protein 1; PD-L1, Programmed death ligand 1 (PD-L1).The agonists and adjuvants of TLRs are shown in , .
